Kinetic measurements of one enzymatic reaction
Rhodococcus globerulus: Ammonia-lyases (EC 4.3.1), oxd (Q76EV4). Source: A gene cluster responsible for alkylaldoxime metabolism coexisting with nitrile hydratase and amidase in Rhodococcus globerulus A-4 (PMID 14556637).
  forward direction; recombinant; pH 7, 30 °C; Vmax/Km(Isocapronaldoxime) 0.00325 katal M^-1 g^-1, Km(Isocapronaldoxime) 0.00676 M, concentration(Isocapronaldoxime) 0.005 M, Vmax 2.2e-05 katal g^-1

Reaction: Isocapronaldoxime <-> H2O + Isocaprononitrile (SABIO-RK)
MetaNetX Reaction: MNXR133015